One subsystem of Richards2016 - Genome-scale metabolic reconstruction of Methanococcus maripaludis (iMR539) (BioModels BIOMD0000001099), a genome-scale metabolic model of Methanococcus maripaludis: 1 reaction and 1 gene.

- H+ + Phosphate + Glycogen <=> Glucose-1-phosphate + glycogen(n-1) in the cytosol. cpd00155 phosphorylase (EC 2.4.1.1), encoded by MMP1220.

Subsystem: Glycogen Metabolism